Organism: Streptococcus pneumoniae (strain ATCC 700669 / Spain 23F-1)

Sub-pathway: D-glyceraldehyde 3-phosphate and glycerone phosphate from D-glucose
Step 3 of 4: ATP-dependent 6-phosphofructokinase, gene pfkA (SPN23F08180), UniProt B8ZNU0, EC 2.7.1.11
  beta-D-fructose 6-phosphate + ATP = beta-D-fructose 1,6-bisphosphate + ADP + H(+) [RHEA:16109]
  Cofactors: Mg(2+)
  Regulation: Allosterically activated by ADP and other diphosphonucleosides, and allosterically inhibited by phosphoenolpyruvate.
  Location: Cytoplasm
  Evidence for the pathway: by sequence model

Sub-pathway: pyruvate from D-glyceraldehyde 3-phosphate
Step 2 of 5: Phosphoglycerate kinase, gene pgk (SPN23F04530), UniProt B8ZLX5, EC 2.7.2.3
  (2R)-3-phosphoglycerate + ATP = (2R)-3-phospho-glyceroyl phosphate + ADP [RHEA:14801]
  Location: Cytoplasm
  Evidence for the pathway: by sequence model
Step 3 of 5: 2,3-bisphosphoglycerate-dependent phosphoglycerate mutase, gene gpmA (SPN23F16570), UniProt B8ZM52, EC 5.4.2.11
  (2R)-2-phosphoglycerate = (2R)-3-phosphoglycerate [RHEA:15901]
  Function: Catalyzes the interconversion of 2-phosphoglycerate and 3-phosphoglycerate.
  Evidence for the pathway: by sequence model
Step 4 of 5: Enolase, gene eno (SPN23F10490), UniProt B8ZPW9, EC 4.2.1.11
  (2R)-2-phosphoglycerate = phosphoenolpyruvate + H2O [RHEA:10164]
  Cofactors: Mg(2+)
  Location: Cytoplasm. Secreted. Cell surface
  Function: Catalyzes the reversible conversion of 2-phosphoglycerate (2-PG) into phosphoenolpyruvate (PEP). It is essential for the degradation of carbohydrates via glycolysis.
  Evidence for the pathway: by sequence model

Pathway: glycolysis (carbohydrate degradation) in Streptococcus pneumoniae (strain ATCC 700669 / Spain 23F-1).
